Organism: Neisseria meningitidis serogroup C / serotype 2a (strain ATCC 700532 / DSM 15464 / FAM18)

Member: Putative 8-amino-7-oxononanoate synthase, gene bioF (NMC1676), UniProt A1KVF6, EC 2.3.1.47
  6-carboxyhexanoyl-[ACP] + L-alanine + H(+) = (8S)-8-amino-7-oxononanoate + holo-[ACP] + CO2 [RHEA:42288]
  Cofactors: pyridoxal 5'-phosphate
  Function: Catalyzes the decarboxylative condensation of pimeloyl-[acyl-carrier protein] and L-alanine to produce 8-amino-7-oxononanoate (AON), [acyl-carrier protein], and carbon dioxide.
Member: Pimeloyl-[acyl-carrier protein] methyl ester esterase, gene bioH (NMC0264), UniProt A1KRU9, EC 3.1.1.85
  6-carboxyhexanoyl-[ACP] methyl ester + H2O = 6-carboxyhexanoyl-[ACP] + methanol + H(+) [RHEA:42700]
  Location: Cytoplasm
  Evidence for the pathway: by sequence model

Sub-pathway: biotin from 7,8-diaminononanoate
Step 1 of 2: ATP-dependent dethiobiotin synthetase BioD, gene bioD (NMC0686), UniProt A1KSZ5, EC 6.3.3.3
  (7R,8S)-7,8-diammoniononanoate + CO2 + ATP = (4R,5S)-dethiobiotin + ADP + phosphate + 3 H(+) [RHEA:15805]
  Cofactors: Mg(2+)
  Location: Cytoplasm
  Function: Catalyzes a mechanistically unusual reaction, the ATP-dependent insertion of CO2 between the N7 and N8 nitrogen atoms of 7,8-diaminopelargonic acid (DAPA, also called 7,8-diammoniononanoate) to form a ureido ring.
  Evidence for the pathway: by sequence model
Step 2 of 2: Biotin synthase, gene bioB (NMC1087), UniProt A1KU01, EC 2.8.1.6
  (4R,5S)-dethiobiotin + (sulfur carrier)-SH + 2 reduced [2Fe-2S]-[ferredoxin] + 2 S-adenosyl-L-methionine = (sulfur carrier)-H + biotin + 2 5'-deoxyadenosine + 2 L-methionine + 2 oxidized [2Fe-2S]-[ferredoxin] [RHEA:22060]
  Cofactors: [4Fe-4S] cluster, [2Fe-2S] cluster
  Function: Catalyzes the conversion of dethiobiotin (DTB) to biotin by the insertion of a sulfur atom into dethiobiotin via a radical-based mechanism.
  Evidence for the pathway: by sequence model

Pathway: biotin biosynthesis (cofactor biosynthesis) in Neisseria meningitidis serogroup C / serotype 2a (strain ATCC 700532 / DSM 15464 / FAM18).
